RHEA:33459: zymosterone + NADPH + H(+) = zymosterol + NADP(+)

Participants:
- zymosterone: CHEBI:52386; formula C27H42O, charge 0; SMILES CC(C)=CCC[C@@H](C)[C@H]1CC[C@H]2C3=C(CC[C@]12C)[C@@]1(C)CCC(=O)C[C@@H]1CC3
- NADPH [NADPH(4−)]: CHEBI:57783; formula C21H26N7O17P3, charge -4; SMILES NC(=O)C1=CN([C@@H]2O[C@H](COP(=O)([O-])OP(=O)([O-])OC[C@H]3O[C@@H](n4cnc5c(N)ncnc54)[C@H](OP(=O)([O-])[O-])[C@@H]3O)[C@@H](O)[C@H]2O)C=CC1
- H(+) [hydron]: CHEBI:15378; formula H, charge 1; SMILES [H+]
- zymosterol: CHEBI:18252; formula C27H44O, charge 0; SMILES CC(C)=CCC[C@@H](C)[C@H]1CC[C@H]2C3=C(CC[C@]12C)[C@@]1(C)CC[C@H](O)C[C@@H]1CC3
- NADP(+) [NADP(3−)]: CHEBI:58349; formula C21H25N7O17P3, charge -3; SMILES NC(=O)c1ccc[n+]([C@@H]2O[C@H](COP(=O)([O-])OP(=O)([O-])OC[C@H]3O[C@@H](n4cnc5c(N)ncnc54)[C@H](OP(=O)([O-])[O-])[C@@H]3O)[C@@H](O)[C@H]2O)c1
Reaction SMILES (left to right): [H][C@@]12CCC3=C(CC[C@@]4(C)[C@@]3([H])CC[C@]4([H])[C@H](C)CCC=C(C)C)[C@@]1(C)CCC(=O)C2.NC(=O)C1=CN([C@@H]2O[C@H](COP(=O)([O-])OP(=O)([O-])OC[C@H]3O[C@@H](N4C=NC5=C4N=CN=C5N)[C@H](OP(=O)([O-])[O-])[C@@H]3O)[C@@H](O)[C@H]2O)C=CC1.[H+]>>[H][C@@]12CCC3=C(CC[C@@]4(C)[C@@]3([H])CC[C@]4([H])[C@H](C)CCC=C(C)C)[C@@]1(C)CC[C@H](O)C2.NC(=O)C1=CC=C[N+]([C@@H]2O[C@H](COP(=O)([O-])OP(=O)([O-])OC[C@H]3O[C@@H](N4C=NC5=C4N=CN=C5N)[C@H](OP(=O)([O-])[O-])[C@@H]3O)[C@@H](O)[C@H]2O)=C1
Status: approved, chemically balanced.
Gene Ontology function: GO:0000253 3-beta-hydroxysteroid 3-dehydrogenase (NADP+) activity
Cross-references: Reactome R-HSA-194632.3; MetaCyc RXN66-319; KEGG R12405
Specific form of: a 3beta-hydroxysteroid + NADP(+) = a 3-oxosteroid + NADPH + H(+) (RHEA:34787)

Enzymes curated in Swiss-Prot (3 proteins, 3 organisms):
- Homo sapiens (Human): HSD17B7, 3-keto-steroid reductase/17-beta-hydroxysteroid dehydrogenase 7 (P56937; physiological direction left-to-right; experimental; PMID:11165030, PMID:12829805)
- Mus musculus (Mouse): Hsd17b7, 3-keto-steroid reductase/17-beta-hydroxysteroid dehydrogenase 7 (O88736; physiological direction left-to-right; experimental; PMID:12829805)
- Rattus norvegicus (Rat): Hsd17b7, 3-keto-steroid reductase/17-beta-hydroxysteroid dehydrogenase 7 (Q62904; physiological direction left-to-right; by similarity)

Literature: PMID:23583456, PMID:16246076, PMID:12829805, PMID:31887335
